andilesin D (cpd31414) in ModelSEED biochemistry

formula C25H30O6, charge 0, mass 426.508; SMILES CC1(C)OC(=O)C=C[C@@]2(C)[C@H]1CC[C@@]13C[C@@]4(C)C(=O)[C@@H]5C(=O)OC[C@]51[C@](C)(C[C@@H]23)C4=O; InChIKey MLOIPFPOSFHITC-YXJHAZOQSA-N

MetaCyc CPD-17337

Formed in:
- NADPH + O2 + H+ + andiconin => H2O + NADP + andilesin D (rxn41386)
Consumed in:
- Donor-H2 + andilesin D <=> Acceptor + andilesin A (rxn44059)